Receptor: LAMB1
Organism: Homo sapiens
Protein name: Laminin subunit beta-1

Ligands in cell-cell communication lists:
DAG1 (Dystroglycan 1): listed by Baccin 2019 (via LIANA); most lists have ligand and receptor the other way round